Curated chemical-gene interactions, Comparative Toxicogenomics Database
Organism: Mus musculus

Interactions in context:
- the compound inhibits the reaction [decabromobiphenyl ether inhibits the reaction [REST protein binds to GRIN1 promoter]] (PMID 26413122)
- the compound inhibits the reaction [decabromobiphenyl ether results in increased expression of GRIN1 mRNA] (PMID 26413122)

Compound: BESEB CDRI-08 (MeSH C569478)
